Category: Dipeptidyl-aminopeptidase-like Protein 6 beta subunit of Kv4 channels (DPP6)
Organism: Homo sapiens
Source: TCDB, family

Members (4):
- DPP10, DPP4, DPP6, FAP